Reaction: H2O + N1-(5-Phospho-D-ribosyl)-AMP <-> 5-(5-Phospho-D-ribosylaminoformimino)-1-(5-phosphoribosyl)-imidazole-4-carboxamide (SABIO-RK)